Organism: Ross river virus (STRAIN NB5092)
EC: 2.1.1.-, 2.7.7.-, 3.4.22.-, 3.6.1.15, 3.6.1.74, 3.6.4.13, 3.2.2.-, 2.7.7.19, 2.7.7.48
Specific function: Inactive precursor of the viral replicase, which is activated by cleavages carried out by the viral protease nsP2.The early replication complex formed by the polyprotein P123 and nsP4 synthesizes minus-strand RNAs (By similarity). As soon P123 is cleaved into mature proteins, the plus-strand RNAs synthesis begins (By similarity).The early replication complex formed by the polyprotein P123' and nsP4 synthesizes minus-strand RNAs (Probable). Polyprotein P123' is a short-lived polyprotein that accumulates during early stage of infection (Probable). As soon P123' is cleaved into mature proteins, the plus-strand RNAs synthesis begins (Probable).Cytoplasmic capping enzyme that catalyzes two virus-specific reactions: methyltransferase and nsP1 guanylyltransferase (By similarity). mRNA-capping is necessary since all viral RNAs are synthesized in the cytoplasm, and host capping enzymes are restricted to the nucleus (Probable). The enzymatic reaction involves a covalent link between 7-methyl-GMP and nsP1, whereas eukaryotic capping enzymes form a covalent complex only with GMP (Probable). nsP1 capping consists in the following reactions: GTP is first methylated into 7-methyl-GMP and then is covalently linked to nsP1 to form the m7GMp-nsP1 complex from which 7-methyl-GMP complex is transferred to the mRNA to create the cap structure (By similarity). NsP1 is also needed for the initiation of the minus-strand RNAs synthesis (By similarity). Probably serves as a membrane anchor for the replication complex composed of nsP1-nsP4 (By similarity). Palmitoylated nsP1 is remodeling host cell cytoskeleton, and induces filopodium-like structure formation at the surface of the host cell (By similarity).Multifunctional protein whose N-terminus is part of the RNA polymerase complex and displays NTPase, RNA triphosphatase and helicase activities (By similarity). NTPase and RNA triphosphatase are involved in viral RNA capping and helicase keeps a check on the dsRNA replication intermediates (By similarity). The C-terminus harbors a protease that specifically cleaves the polyproteins and releases the mature proteins (By similarity). Required for the shutoff of minus-strand RNAs synthesis (By similarity). Specifically inhibits the host IFN response by promoting the nuclear export of host STAT1 (By similarity). Also inhibits host transcription by inducing the rapid proteasome-dependent degradation of POLR2A, a catalytic subunit of the RNAPII complex (By similarity). The resulting inhibition of cellular protein synthesis serves to ensure maximal viral gene expression and to evade host immune response (By similarity).Seems to be essential for minus-strand RNAs and subgenomic 26S mRNAs synthesis (By similarity). Displays mono-ADP-ribosylhydrolase activity (Probable). ADP-ribosylation is a post-translational modification that controls various processes of the host cell and the virus probably needs to revert it for optimal viral replication (Probable). Binds proteins of FXR family and sequesters them into the viral RNA replication complexes thereby inhibiting the formation of host stress granules on viral mRNAs (Probable). The nsp3'-FXR complexes bind viral RNAs and probably orchestrate the assembly of viral replication complexes, thanks to the ability of FXR family members to self-assemble and bind DNA (Probable).Seems to be essential for minus-strand RNAs and subgenomic 26S mRNAs synthesis (By similarity). Displays mono-ADP-ribosylhydrolase activity (By similarity). ADP-ribosylation is a post-translational modification that controls various processes of the host cell and the virus probably needs to revert it for optimal viral replication (By similarity). Binds proteins of G3BP family and sequesters them into the viral RNA replication complexes thereby inhibiting the formation of host stress granules on viral mRNAs (By similarity). The nsp3-G3BP complexes bind viral RNAs and probably orchestrate the assembly of viral replication complexes, thanks to the ability of G3BP family members to self-assemble and bind DNA (By similarity).RNA dependent RNA polymerase (By similarity). Replicates genomic and antigenomic RNA by recognizing replications specific signals. The early replication complex formed by the polyprotein P123 and nsP4 synthesizes minus-strand RNAs (By similarity). The late replication complex composed of fully processed nsP1-nsP4 is responsible for the production of genomic and subgenomic plus-strand RNAs (By similarity).
Domains: A1pp; (PF01661), RdRP_2 (PF00978), Viral_helicase1 (PF01443), Vmethyltransf (PF01660), Peptidase_C9 (PF01707)

Gene Ontology
Biological process: transcription, DNA-dependent; viral RNA genome replication; suppression by virus of host RNA polymerase II activity; 7-methylguanosine mRNA capping
Cellular component: membrane; host cell plasma membrane; host cell nucleus; host cell filopodium; host cell cytoplasmic vesicle membrane
Molecular function: polynucleotide 5'-phosphatase activity; mRNA methyltransferase activity; cysteine-type peptidase activity; RNA-directed RNA polymerase activity; metal ion binding; polynucleotide adenylyltransferase activity; nucleoside-triphosphatase activity; RNA helicase activity; GTP binding; RNA binding; ATP binding

References
PMID 2833022

Protein: Polyprotein P1234 (gene (REFSEQ) ROSS RIVER VIRUS; NONSTRUCTURAL POLYPROTEIN, UniProt P13887, HMDBP12388); also called P1234, Non-structural polyprotein